1,2-dihexanoyl-sn-glycero-3-phosphoethanolamine + 2-heptanoyl-sn-glycero-3-phosphocholine = hexanoyl-sn-glycero-3-phosphoethanolamine + 1-hexanoyl-2-heptanoyl-sn-glycero-3-phosphocholine
Rhea reaction RHEA:54544

Left side:
- 1,2-dihexanoyl-sn-glycero-3-phosphoethanolamine [1,2-dihexanoyl-sn-glycero-3-phosphoethanolamine zwitterion]: CHEBI:138216; formula C17H34NO8P, charge 0; SMILES CCCCCC(=O)OC[C@H](COP(=O)([O-])OCC[NH3+])OC(=O)CCCCC
- 2-heptanoyl-sn-glycero-3-phosphocholine: CHEBI:138266; formula C15H32NO7P, charge 0; SMILES CCCCCCC(=O)O[C@H](CO)COP(=O)([O-])OCC[N+](C)(C)C
Right side:
- hexanoyl-sn-glycero-3-phosphoethanolamine [hexanoyl-sn-glycero-3-phosphoethanolamine zwitterion]: CHEBI:138267; formula C11H24NO7P, charge 0; SMILES *OC[C@H](COP(=O)([O-])OCC[NH3+])O*
- 1-hexanoyl-2-heptanoyl-sn-glycero-3-phosphocholine: CHEBI:138197; formula C21H42NO8P, charge 0; SMILES CCCCCCC(=O)O[C@H](COC(=O)CCCCC)COP(=O)([O-])OCC[N+](C)(C)C
Reaction SMILES (left to right): CCCCCC(=O)OC[C@H](COP(=O)([O-])OCC[NH3+])OC(=O)CCCCC.CCCCCCC(=O)O[C@H](CO)COP(=O)([O-])OCC[N+](C)(C)C>>*OC[C@H](COP(=O)([O-])OCC[NH3+])O*.CCCCCCC(=O)O[C@H](COC(=O)CCCCC)COP(=O)([O-])OCC[N+](C)(C)C
Status: approved, chemically balanced.

Enzymes curated in Swiss-Prot (5 proteins, 4 organisms):
- Homo sapiens (Human): PLAAT3, Phospholipase A and acyltransferase 3 (P53816; physiological direction left-to-right; experimental; PMID:22605381); PLAAT2, Phospholipase A and acyltransferase 2 (Q9NWW9; physiological direction left-to-right; experimental; PMID:22605381)
- Mus musculus (Mouse): Plaat3, Phospholipase A and acyltransferase 3 (Q8R3U1; physiological direction left-to-right; by similarity)
- Pongo abelii (Sumatran orangutan) (Pongo pygmaeus abelii): PLAAT3, Phospholipase A and acyltransferase 3 (Q5R611; physiological direction left-to-right; by similarity)
- Rattus norvegicus (Rat): Plaat3, Phospholipase A and acyltransferase 3 (P53817; physiological direction left-to-right; by similarity)

Literature: PMID:22605381
